ETS
Organism: Homo sapiens
Source: UniProt family, family

Members (29):
EHF, ELF1, ELF2, ELF3, ELF4, ELF5, ELK1, ELK3, ELK4, ERF, ERFL, ERG, ETS1, ETS2, ETV1, ETV2, ETV3, ETV3L, ETV4, ETV5, ETV6, ETV7, FEV, FLI1, GABPA, SPDEF, SPI1, SPIB, SPIC